Left side:
- 2-hydroxydodecanoate: CHEBI:141772; formula C12H23O3, charge -1; SMILES CCCCCCCCCCC(O)C(=O)[O-]
- H2O2 [hydrogen peroxide]: CHEBI:16240; formula H2O2, charge 0; SMILES OO
Right side:
- 2,3-dihydroxydodecanoate: CHEBI:141780; formula C12H23O4, charge -1; SMILES CCCCCCCCCC(O)C(O)C(=O)[O-]
- H2O [water]: CHEBI:15377; formula H2O, charge 0; SMILES O
Reaction SMILES (left to right): CCCCCCCCCCC(O)C(=O)[O-].[H]OO[H]>>CCCCCCCCCC(O)C(O)C(=O)[O-].[H]O[H]
Status: approved, chemically balanced.

Enzymes curated in Swiss-Prot (1 proteins, 1 organisms):
- Bacillus methanolicus (strain MGA3 / ATCC 53907): cypC, Fatty-acid peroxygenase (I3DZK9; experimental; PMID:30119014)

Literature: PMID:30119014

These participants make up RHEA:57480: 2-hydroxydodecanoate + H2O2 = 2,3-dihydroxydodecanoate + H2O
